chaxamycin A (cpd45743) in ModelSEED biochemistry

formula C35H44NO10, charge -1, mass 639.741; SMILES CC1=C2NC(=O)/C=C\C=C\[C@H](C)[C@H](O)[C@@H](C)[C@@H](O)[C@@H](C)[C@H](O)[C@H](C)[C@@H](O)[C@@H](C)/C=C(\C)C(=O)c3c([O-])c(C)c(O)c(c3C1=O)C2=O; InChIKey OWRAZHDHNJAEKU-NMCWGSMOSA-M

MetaCyc CPD-21890

Formed in:
- S-Adenosyl-L-methionine + 3-demethylchaxamycin A <=> S-Adenosyl-homocysteine + H+ + chaxamycin A (rxn59923)
Consumed in:
- O2 + 2 H+ + 2 Reduced-ferredoxins + chaxamycin A <=> H2O + 2 Oxidized-ferredoxins + chaxamycin C (rxn57885)